YVH1, Yvh1p (Saccharomyces cerevisiae S288c)
============================================

Lipid-related gene in the LIPID MAPS Proteome Database (LMP007342). Gene ID 854844. UniProt Q02256.

Synonyms: -
EC Number: 3.1.3.48;
Catalytic Activity: Protein tyrosine phosphate + H(2)O = protein tyrosine + phosphate.
Function: May be directly involved in signal transduction and/or cell cycle regulation. It is necessary for maintaining growth rate or spore germination. Could show both activity toward tyrosine- protein phosphate as well as with serine-protein phosphate.
Induction: By nitrogen starvation.
Similarity: Belongs to the protein-tyrosine phosphatase family. Non-receptor class dual specificity subfamily
Similarity: Belongs to the protein-tyrosine phosphatase family. Non-receptor class dual specificity subfamily. {ECO:0000305}.
Similarity: Contains 1 tyrosine-protein phosphatase domain
Similarity: Contains 1 tyrosine-protein phosphatase domain. {ECO:0000305}.
GO function: protein tyrosine phosphatase activity (IDA); protein tyrosine/serine/threonine phosphatase activity (ISA)
GO process: ascospore wall assembly (IMP); cAMP-mediated signaling (IMP); meiotic nuclear division (IMP); peptidyl-tyrosine dephosphorylation (IDA); protein dephosphorylation (IDA); response to stress (IEA); ribosomal large subunit assembly (IMP)
GO component: cytoplasm (IDA); nucleus (IDA)
Domains: DUSP12; Dual specificity phosphatase; Dual specificity phosphatase, catalytic domain; Dual specificity phosphatase, subgroup, catalytic domain; Protein-tyrosine phosphatase-like; Protein-tyrosine/Dual specificity phosphatase